MNXR106271: Mitochondrial Carrier (MC)

Reaction: PMF [side 1] + cis-aconitate [side 1] + (S)-malate [side 2] = PMF [side 2] + cis-aconitate [side 2] + (S)-malate [side 1]
Mass and charge balanced. Transport between compartments.
Compounds:
- PMF (MNXM01; mnx:PMF), H, charge 1, SMILES [H+]
- cis-aconitate (MNXM1092518; chebi:16383), C6H3O6, charge -3, SMILES O=C([O-])/C=C(/CC(=O)[O-])C(=O)[O-]
- (S)-malate (MNXM1107192; chebi:15589), C4H4O5, charge -2, SMILES O=C([O-])C[C@H](O)C(=O)[O-]
EC numbers: 2.A.29.7.2

The same reaction in each source database:
- BiGG r2391 (Mitochondrial Carrier (MC)): L-Malate [cytosol] + H+ [mitochondrion] + Cis-aconitate(3-); (1Z)-prop-1-ene-1,2,3-tricarboxylat [mitochondrion] = H+ [cytosol] + L-Malate [mitochondrion] + Cis-aconitate(3-); (1Z)-prop-1-ene-1,2,3-tricarboxylat [cytosol]
- VMH r2391: h [cytosol] + L-malate [mitochondrion] + cis-aconitate(3-) [cytosol] => h [mitochondrion] + L-malate [cytosol] + cis-aconitate(3-) [mitochondrion]
